Translesion synthesis (TLS) involving REV1-MAD2L2 (HUMAN)
GO-CAM causal activity model. Organism: Homo sapiens.
Gene products: MAD2L2, REV1, REV3L

Activities in causal order:
1. protein-macromolecule adaptor activity, enabled by REV1 [direct assay: PMID 23143872]
   input: MAD2L2 [PMID 23143872]
   occurs in: site of DNA damage [PMID 10536157]
   part of: translesion synthesis [PMID 10536157]
   directly positively regulates (+) step 2 (MAD2L2 protein-macromolecule adaptor activity) [direct assay: PMID 23143872]

2. protein-macromolecule adaptor activity, enabled by MAD2L2 [direct assay: PMID 20164194]
   input: REV1 [PMID 20164194, PMID 23143872]; REV3L [PMID 20164194, PMID 23143872]
   occurs in: site of DNA damage [PMID 29656893]
   part of: translesion synthesis [PMID 20164194]
   directly positively regulates (+) step 3 (REV3L DNA-directed DNA polymerase activity) [direct assay: PMID 24449906]

3. DNA-directed DNA polymerase activity, enabled by REV3L [direct assay: PMID 24449906]
   occurs in: site of DNA damage [PMID 24449906]
   part of: DNA biosynthetic process (part of translesion synthesis) [PMID 24449906]